Macrophage module
AsthmaMap. Organism: Homo sapiens.

Influences (the arrows give direction, not sign):
- IL4 [Macrophage:extracellular] -> IL2RG;IL4R [Macrophage:extracellular]
- IL4 [Macrophage:extracellular] -> IL2RG;IL4R [Macrophage:membrane]
- IL2RG;IL4R [Macrophage:extracellular] -> IRS1 [Macrophage:cytosol]
- IL2RG;IL4R [Macrophage:extracellular] -> IRS2 [Macrophage:cytosol]
- IL2RG;IL4R [Macrophage:extracellular] -> JAK1 [Macrophage:cytosol]
- IL2RG;IL4R [Macrophage:extracellular] -> JAK3 [Macrophage:cytosol]
- IL2RG;IL4R [Macrophage:extracellular] -> SHC1 [Macrophage:cytosol]
- IRS1 [Macrophage:cytosol] -> GRB2 [Macrophage:cytosol]
- IRS1 [Macrophage:cytosol] -> PIK3R2;PIK3R1; PIK3R3 [Macrophage:cytosol]
- GRB2 [Macrophage:cytosol] -> SOS1;SOS2 [Macrophage:cytosol]
- SOS1;SOS2 [Macrophage:cytosol] -> HRAS [Macrophage:cytosol]
- HRAS [Macrophage:cytosol] -> RAF1 [Macrophage:cytosol]
- RAF1 [Macrophage:cytosol] -> MAP2K1 [Macrophage:cytosol]
- RAF1 [Macrophage:cytosol] -> MAP2K2 [Macrophage:cytosol]
- MAP2K1 [Macrophage:cytosol] -> MAPK1;MAPK3 [Macrophage:cytosol]
- MAPK1;MAPK3 [Macrophage:cytosol] -> RPS6KA1 [Macrophage:cytosol]
- MAPK1;MAPK3 [Macrophage:cytosol] -> ELK1 [Macrophage:nucleus]
- MAPK1;MAPK3 [Macrophage:cytosol] -> RPS6KA5 [Macrophage:nucleus]
- MAPK1;MAPK3 [Macrophage:cytosol] -> ATF2 [Macrophage:cytosol]
- RPS6KA1 [Macrophage:cytosol] -> NFKBIA [Macrophage:cytosol]
- RPS6KA1 [Macrophage:cytosol] -> NFKBIB [Macrophage:cytosol]
- NFKBIA [Macrophage:cytosol] -> RELA;REL;NFKB1; RELB;NFKB2 [Macrophage:nucleus]
- NFKBIA [Macrophage:cytosol] -> PRKACA [Macrophage:cytosol]
- RELA;REL;NFKB1; RELB;NFKB2 [Macrophage:nucleus] -> Cell growth [Macrophage:cytosol]
- RELA;REL;NFKB1; RELB;NFKB2 [Macrophage:nucleus] -> Cell survival [Macrophage:cytosol]
- RELA;REL;NFKB1; RELB;NFKB2 [Macrophage:nucleus] -> FCER2 [Macrophage:cytosol]
- RELA;REL;NFKB1; RELB;NFKB2 [Macrophage:nucleus] -> CCL11 [Macrophage:cytosol]
- RELA;REL;NFKB1; RELB;NFKB2 [Macrophage:nucleus] -> GATA3 [Macrophage:nucleus]
- RELA;REL;NFKB1; RELB;NFKB2 [Macrophage:nucleus] -> IGHE [Macrophage:cytosol]
- RELA;REL;NFKB1; RELB;NFKB2 [Macrophage:nucleus] -> IGHG1 [Macrophage:cytosol]
- RELA;REL;NFKB1; RELB;NFKB2 [Macrophage:nucleus] -> BCL2 [Macrophage:mitochondria]
- RELA;REL;NFKB1; RELB;NFKB2 [Macrophage:nucleus] -> TNF [Macrophage:extracellular]
- RELA;REL;NFKB1; RELB;NFKB2 [Macrophage:nucleus] -> XIAP [Macrophage:cytosol]
- RELA;REL;NFKB1; RELB;NFKB2 [Macrophage:nucleus] -> BIRC2 [Macrophage:cytosol]
- RELA;REL;NFKB1; RELB;NFKB2 [Macrophage:nucleus] -> BIRC3 [Macrophage:cytosol]
- RELA;REL;NFKB1; RELB;NFKB2 [Macrophage:nucleus] -> CREBBP [Macrophage:nucleus]
- RELA;REL;NFKB1; RELB;NFKB2 [Macrophage:nucleus] -> Gene expression [Macrophage:nucleus]
- BCL2 [Macrophage:mitochondria] -> Regulation of Apoptosis by Mithochondrial Proteins [Macrophage:cytosol]
- BCL2 [Macrophage:mitochondria] -> Apoptosis [Macrophage:cytosol]
- BCL2 [Macrophage:mitochondria] -> BAX [Macrophage:mitochondria]
- Regulation of Apoptosis by Mithochondrial Proteins [Macrophage:cytosol] -> Anti-Apoptosis [Macrophage:cytosol]
- BAX [Macrophage:mitochondria] -> CYCS [Macrophage:cytosol]
- BAX [Macrophage:mitochondria] -> HTRA2 [Macrophage:cytosol]
- BAX [Macrophage:mitochondria] -> DIABLO [Macrophage:cytosol]
- CYCS [Macrophage:cytosol] -> APAF1 [Macrophage:cytosol]
- APAF1 [Macrophage:cytosol] -> CASP9 [Macrophage:cytosol]
- CASP9 [Macrophage:cytosol] -> CASP3 [Macrophage:nucleus]
- CASP9 [Macrophage:cytosol] -> CASP7 [Macrophage:cytosol]
- CASP3 [Macrophage:nucleus] -> Caspase cascade [Macrophage:nucleus]
- CASP3 [Macrophage:nucleus] -> CASP7 [Macrophage:cytosol]
- Caspase cascade [Macrophage:nucleus] -> Cell death [Macrophage:nucleus]
- CASP7 [Macrophage:cytosol] -> CASP6 [Macrophage:cytosol]
- CASP6 [Macrophage:cytosol] -> Caspase cascade [Macrophage:nucleus]
- HTRA2 [Macrophage:cytosol] -> BIRC2 [Macrophage:cytosol]
- BIRC2 [Macrophage:cytosol] -> CASP3 [Macrophage:nucleus]
- BIRC2 [Macrophage:cytosol] -> CASP7 [Macrophage:cytosol]
- BIRC2 [Macrophage:cytosol] -> TRAF2 [Macrophage:cytosol]
- BIRC2 [Macrophage:cytosol] -> IKBKG [Macrophage:cytosol]
- BIRC2 [Macrophage:cytosol] -> SHARPIN;RNF31; RBCK1 [Macrophage:cytosol]
- BIRC2 [Macrophage:cytosol] -> RIPK1 [Macrophage:cytosol]
- BIRC2 [Macrophage:cytosol] -> UBB;UBC [Macrophage:cytosol]
- BIRC2 [Macrophage:cytosol] -> BIRC2 [Macrophage:cytosol]
- BIRC2 [Macrophage:cytosol] -> TRAF3 [Macrophage:cytosol]
- TRAF2 [Macrophage:cytosol] -> MAP4K2 [Macrophage:cytosol]
- TRAF2 [Macrophage:cytosol] -> MAP3K1 [Macrophage:cytosol]
- TRAF2 [Macrophage:cytosol] -> CHUK;IKBKB [Macrophage:cytosol]
- TRAF2 [Macrophage:cytosol] -> MAP3K14 [Macrophage:nucleus]
- TRAF2 [Macrophage:cytosol] -> RIPK1 [Macrophage:cytosol]
- TRAF2 [Macrophage:cytosol] -> MAP3K14 [Macrophage:cytosol]
- TRAF2 [Macrophage:cytosol] -> TBK1 [Macrophage:cytosol]
- TRAF2 [Macrophage:cytosol] -> SPHK1 [Macrophage:cytosol]
- TRAF2 [Macrophage:cytosol] -> MAP3K7 [Macrophage:cytosol]
- TRAF2 [Macrophage:cytosol] -> TRAF2 [Macrophage:cytosol]
- TRAF2 [Macrophage:cytosol] -> UBB;UBC [Macrophage:cytosol]
- TRAF2 [Macrophage:cytosol] -> BIRC2 [Macrophage:cytosol]
- TRAF2 [Macrophage:cytosol] -> BIRC3 [Macrophage:cytosol]
- TRAF2 [Macrophage:cytosol] -> MAP3K5 [Macrophage:cytosol]
- TRAF2 [Macrophage:cytosol] -> SMURF2 [Macrophage:cytosol]
- TRAF2 [Macrophage:cytosol] -> TNFRSF1B [Macrophage:membrane]
- TRAF2 [Macrophage:cytosol] -> TRAF1 [Macrophage:cytosol]
- TRAF2 [Macrophage:cytosol] -> TRAF3 [Macrophage:cytosol]
- TRAF2 [Macrophage:cytosol] -> MAPK1;MAPK3 [Macrophage:cytosol]
- TRAF2 [Macrophage:cytosol] -> MAPK14;MAPK11; MAPK13;MAPK12 [Macrophage:cytosol]
- MAP4K2 [Macrophage:cytosol] -> MAP3K1 [Macrophage:cytosol]
- MAP3K1 [Macrophage:cytosol] -> MAP2K4 [Macrophage:cytosol]
- MAP3K1 [Macrophage:cytosol] -> MAP2K7 [Macrophage:cytosol]
- MAP2K4 [Macrophage:cytosol] -> MAPK10;MAPK8; MAPK9 [Macrophage:cytosol]
- MAP2K4 [Macrophage:cytosol] -> MAPK14;MAPK11; MAPK13;MAPK12 [Macrophage:cytosol]
- MAPK10;MAPK8; MAPK9 [Macrophage:cytosol] -> JUN [Macrophage:nucleus]
- MAPK10;MAPK8; MAPK9 [Macrophage:cytosol] -> BID [Macrophage:cytosol]
- MAPK10;MAPK8; MAPK9 [Macrophage:cytosol] -> ATF2 [Macrophage:cytosol]
- MAPK10;MAPK8; MAPK9 [Macrophage:cytosol] -> BMF [Macrophage:mitochondria]
- MAPK10;MAPK8; MAPK9 [Macrophage:cytosol] -> BCL2 [Macrophage:mitochondria]
- MAPK10;MAPK8; MAPK9 [Macrophage:cytosol] -> BCL2L1 [Macrophage:mitochondria]
- MAPK10;MAPK8; MAPK9 [Macrophage:cytosol] -> BCL2L11 [Macrophage:mitochondria]
- JUN [Macrophage:nucleus] -> Cell proliferation [Macrophage:cytosol]
- JUN [Macrophage:nucleus] -> TNF [Macrophage:extracellular]
- JUN [Macrophage:nucleus] -> ATF2 [Macrophage:cytosol]
- TNF [Macrophage:extracellular] -> TNFRSF1A [Macrophage:membrane]
- TNF [Macrophage:extracellular] -> MAPK1;MAPK3 [Macrophage:cytosol]
- TNF [Macrophage:extracellular] -> MAPK14;MAPK11; MAPK13;MAPK12 [Macrophage:cytosol]
- TNF [Macrophage:extracellular] -> PIM1 [Macrophage:cytosol]
- TNF [Macrophage:extracellular] -> PIN1 [Macrophage:cytosol]
- TNF [Macrophage:extracellular] -> RELA;NFKB1 [Macrophage:cytosol]
- TNF [Macrophage:extracellular] -> RELA;REL;NFKB1; RELB;NFKB2 [Macrophage:nucleus]
- TNF [Macrophage:extracellular] -> TNFRSF1B [Macrophage:membrane]
- TNFRSF1A [Macrophage:membrane] -> TRADD [Macrophage:cytosol]
- TNFRSF1A [Macrophage:membrane] -> PTMs(ubiquitinaition and phosphorylation) in TNF-alpha-induced NF-kB signaling [Macrophage:cytosol]
- TNFRSF1A [Macrophage:membrane] -> PLCG2 [Macrophage:cytosol]
- TNFRSF1A [Macrophage:membrane] -> RIPK1 [Macrophage:cytosol]
- TNFRSF1A [Macrophage:membrane] -> SRC [Macrophage:cytosol]
- TNFRSF1A [Macrophage:membrane] -> PRKCD [Macrophage:cytosol]
- TNFRSF1A [Macrophage:membrane] -> PRKCE [Macrophage:cytosol]
- TNFRSF1A [Macrophage:membrane] -> TNF-alpha-induced Caspase-8 signaling [Macrophage:cytosol]
- TNFRSF1A [Macrophage:membrane] -> CSNK1A1 [Macrophage:cytosol]
- TRADD [Macrophage:cytosol] -> FADD [Macrophage:cytosol]
- TRADD [Macrophage:cytosol] -> RIPK1 [Macrophage:cytosol]
- TRADD [Macrophage:cytosol] -> TRAF2 [Macrophage:cytosol]
- FADD [Macrophage:cytosol] -> Ceramides signaling pathway [Macrophage:cytosol]
- FADD [Macrophage:cytosol] -> CASP10 [Macrophage:cytosol]
- FADD [Macrophage:cytosol] -> CASP8 [Macrophage:cytosol]
- CASP10 [Macrophage:cytosol] -> CASP8 [Macrophage:cytosol]
- CASP10 [Macrophage:cytosol] -> BID [Macrophage:cytosol]
- CASP8 [Macrophage:cytosol] -> CASP10 [Macrophage:cytosol]
- CASP8 [Macrophage:cytosol] -> BID [Macrophage:cytosol]
- BID [Macrophage:cytosol] -> BAX [Macrophage:mitochondria]
- BID [Macrophage:cytosol] -> DIABLO [Macrophage:cytosol]
- DIABLO [Macrophage:cytosol] -> XIAP [Macrophage:cytosol]
- DIABLO [Macrophage:cytosol] -> BIRC2 [Macrophage:cytosol]
- DIABLO [Macrophage:cytosol] -> BIRC3 [Macrophage:cytosol]
- XIAP [Macrophage:cytosol] -> CASP9 [Macrophage:cytosol]
- BIRC3 [Macrophage:cytosol] -> SHARPIN;RNF31; RBCK1 [Macrophage:cytosol]
- BIRC3 [Macrophage:cytosol] -> RIPK1 [Macrophage:cytosol]
- BIRC3 [Macrophage:cytosol] -> UBB;UBC [Macrophage:cytosol]
- BIRC3 [Macrophage:cytosol] -> BIRC3 [Macrophage:cytosol]
- BIRC3 [Macrophage:cytosol] -> TRAF3 [Macrophage:cytosol]
- SHARPIN;RNF31; RBCK1 [Macrophage:cytosol] -> IKBKG [Macrophage:cytosol]
- SHARPIN;RNF31; RBCK1 [Macrophage:cytosol] -> UBB;UBC [Macrophage:cytosol]
- IKBKG [Macrophage:cytosol] -> CHUK;IKBKB [Macrophage:cytosol]
- CHUK;IKBKB [Macrophage:cytosol] -> NFKBIA;NFKBIB; NFKBIE [Macrophage:nucleus]
- CHUK;IKBKB [Macrophage:cytosol] -> NFKBIA [Macrophage:cytosol]
- CHUK;IKBKB [Macrophage:cytosol] -> RELA;REL;NFKB1; RELB;NFKB2 [Macrophage:nucleus]
- CHUK;IKBKB [Macrophage:cytosol] -> NFKB2 [Macrophage:cytosol]
- CHUK;IKBKB [Macrophage:cytosol] -> RELA;NFKB1 [Macrophage:cytosol]
- NFKBIA;NFKBIB; NFKBIE [Macrophage:nucleus] -> RELA;REL;NFKB1; RELB;NFKB2 [Macrophage:nucleus]
- NFKBIA;NFKBIB; NFKBIE [Macrophage:nucleus] -> RELA;NFKB1 [Macrophage:cytosol]
- NFKB2 [Macrophage:cytosol] -> Immune response [Macrophage:cytosol]
- NFKB2 [Macrophage:cytosol] -> Inflammatory response [Macrophage:cytosol]
- NFKB2 [Macrophage:cytosol] -> Regulation of apoptosis [Macrophage:cytosol]
- UBB;UBC [Macrophage:cytosol] -> IKBKG [Macrophage:cytosol]
- UBB;UBC [Macrophage:cytosol] -> NFKBIA [Macrophage:cytosol]
- UBB;UBC [Macrophage:cytosol] -> RIPK1 [Macrophage:cytosol]
- UBB;UBC [Macrophage:cytosol] -> MAP3K7 [Macrophage:cytosol]
- UBB;UBC [Macrophage:cytosol] -> TRAF2 [Macrophage:cytosol]
- UBB;UBC [Macrophage:cytosol] -> BIRC2 [Macrophage:cytosol]
- UBB;UBC [Macrophage:cytosol] -> BIRC3 [Macrophage:cytosol]
- UBB;UBC [Macrophage:cytosol] -> RELA;REL;NFKB1; RELB;NFKB2 [Macrophage:nucleus]
- RIPK1 [Macrophage:cytosol] -> IKBKG [Macrophage:cytosol]
- RIPK1 [Macrophage:cytosol] -> CRADD [Macrophage:cytosol]
- RIPK1 [Macrophage:cytosol] -> SQSTM1 [Macrophage:cytosol]
- RIPK1 [Macrophage:cytosol] -> TAB2 [Macrophage:cytosol]
- RIPK1 [Macrophage:cytosol] -> MAP3K3 [Macrophage:cytosol]
- CRADD [Macrophage:cytosol] -> CASP2 [Macrophage:cytosol]
- CASP2 [Macrophage:cytosol] -> CASP8 [Macrophage:cytosol]
- CASP2 [Macrophage:cytosol] -> CASP9 [Macrophage:cytosol]
- SQSTM1 [Macrophage:cytosol] -> PRKCI [Macrophage:cytosol]
- SQSTM1 [Macrophage:cytosol] -> PRKCZ [Macrophage:nucleus]
- PRKCI [Macrophage:cytosol] -> CHUK;IKBKB [Macrophage:cytosol]
- PRKCZ [Macrophage:nucleus] -> TRAF2 [Macrophage:cytosol]
- PRKCZ [Macrophage:nucleus] -> RELA;REL;NFKB1; RELB;NFKB2 [Macrophage:nucleus]
- PRKCZ [Macrophage:nucleus] -> CHUK;IKBKB [Macrophage:cytosol]
- TAB2 [Macrophage:cytosol] -> TAB1 [Macrophage:cytosol]
- TAB2 [Macrophage:cytosol] -> MAP3K7 [Macrophage:cytosol]
- TAB1 [Macrophage:cytosol] -> MAP3K7 [Macrophage:cytosol]
- MAP3K7 [Macrophage:cytosol] -> MAP3K7 [Macrophage:cytosol]
- MAP3K7 [Macrophage:cytosol] -> CHUK;IKBKB [Macrophage:cytosol]
- MAP3K3 [Macrophage:cytosol] -> MAP3K3 [Macrophage:cytosol]
- MAP3K3 [Macrophage:cytosol] -> CHUK;IKBKB [Macrophage:cytosol]
- TRAF3 [Macrophage:cytosol] -> MAP3K14 [Macrophage:cytosol]
- MAP3K14 [Macrophage:cytosol] -> CHUK;IKBKB [Macrophage:cytosol]
- MAP3K14 [Macrophage:cytosol] -> NFKB2 [Macrophage:cytosol]
- MAP3K14 [Macrophage:cytosol] -> MAP3K14 [Macrophage:cytosol]
- PLCG2 [Macrophage:cytosol] -> 1,2-Diacyglycerol [Macrophage:cytosol]
- PLCG2 [Macrophage:cytosol] -> IP3 [Macrophage:cytosol]
- 1,2-Diacyglycerol [Macrophage:cytosol] -> PRKCA [Macrophage:cytosol]
- 1,2-Diacyglycerol [Macrophage:cytosol] -> Phosphatidic acid [Macrophage:cytosol]
- 1,2-Diacyglycerol [Macrophage:cytosol] -> PRKCD [Macrophage:cytosol]
- 1,2-Diacyglycerol [Macrophage:cytosol] -> PRKCE [Macrophage:cytosol]
- Phosphatidic acid [Macrophage:cytosol] -> PRKCZ [Macrophage:nucleus]
- PRKCD [Macrophage:cytosol] -> TRAF2 [Macrophage:cytosol]
- PRKCE [Macrophage:cytosol] -> TBK1 [Macrophage:cytosol]
- PRKCE [Macrophage:cytosol] -> TRAF2 [Macrophage:cytosol]
- TBK1 [Macrophage:cytosol] -> NFKBIA [Macrophage:cytosol]
- TBK1 [Macrophage:cytosol] -> RELA;REL;NFKB1; RELB;NFKB2 [Macrophage:nucleus]
- TBK1 [Macrophage:cytosol] -> CHUK;IKBKB [Macrophage:cytosol]
- IP3 [Macrophage:cytosol] -> ITPR1;ITPR2; ITPR3 [Macrophage:endoplasmic reticulum]
- ITPR1;ITPR2; ITPR3 [Macrophage:endoplasmic reticulum] -> Ca('2+) [Macrophage:cytosol]
- Ca('2+) [Macrophage:cytosol] -> DGKA [Macrophage:cytosol]
- Ca('2+) [Macrophage:cytosol] -> PRKCA [Macrophage:cytosol]
- DGKA [Macrophage:cytosol] -> PRKCZ [Macrophage:nucleus]
- DGKA [Macrophage:cytosol] -> Phosphatidic acid [Macrophage:cytosol]
- SRC [Macrophage:cytosol] -> DGKA [Macrophage:cytosol]
- SRC [Macrophage:cytosol] -> NFKBIA [Macrophage:cytosol]
- SRC [Macrophage:cytosol] -> PIK3R2;PIK3R1; PIK3R3 [Macrophage:cytosol]
- SRC [Macrophage:cytosol] -> CHUK;IKBKB [Macrophage:cytosol]
- PIK3R2;PIK3R1; PIK3R3 [Macrophage:cytosol] -> PIK3CA;PIK3CB; PIK3CD [Macrophage:cytosol]
- PIK3R2;PIK3R1; PIK3R3 [Macrophage:cytosol] -> PRKCD [Macrophage:cytosol]
- PIK3CA;PIK3CB; PIK3CD [Macrophage:cytosol] -> PtdIns(3,4,5)P3 [Macrophage:cytosol]
- PtdIns(3,4,5)P3 [Macrophage:cytosol] -> AKT1;AKT2; AKT3 [Macrophage:cytosol]
- PtdIns(3,4,5)P3 [Macrophage:cytosol] -> PDPK1 [Macrophage:cytosol]
- PtdIns(3,4,5)P3 [Macrophage:cytosol] -> DGKA [Macrophage:cytosol]
- PtdIns(3,4,5)P3 [Macrophage:cytosol] -> PRKCZ [Macrophage:nucleus]
- PtdIns(3,4,5)P3 [Macrophage:cytosol] -> PRKCD [Macrophage:cytosol]
- AKT1;AKT2; AKT3 [Macrophage:cytosol] -> BAD [Macrophage:cytosol]
- AKT1;AKT2; AKT3 [Macrophage:cytosol] -> GSK3B [Macrophage:cytosol]
- AKT1;AKT2; AKT3 [Macrophage:cytosol] -> AKT signaling [Macrophage:cytosol]
- AKT1;AKT2; AKT3 [Macrophage:cytosol] -> CHUK;IKBKB [Macrophage:cytosol]
- AKT1;AKT2; AKT3 [Macrophage:cytosol] -> RELA;REL;NFKB1; RELB;NFKB2 [Macrophage:nucleus]
- AKT1;AKT2; AKT3 [Macrophage:cytosol] -> Endothelial cell migration [Macrophage:cytosol]
- BAD [Macrophage:cytosol] -> BCL2 [Macrophage:mitochondria]
- GSK3B [Macrophage:cytosol] -> AKT signaling [Macrophage:cytosol]
- Endothelial cell migration [Macrophage:cytosol] -> Angiogenesis [Macrophage:cytosol]
- PDPK1 [Macrophage:cytosol] -> AKT1;AKT2; AKT3 [Macrophage:cytosol]
- PDPK1 [Macrophage:cytosol] -> RPS6KB1 [Macrophage:cytosol]
- PDPK1 [Macrophage:cytosol] -> CHUK;IKBKB [Macrophage:cytosol]
- RPS6KB1 [Macrophage:cytosol] -> AKT signaling [Macrophage:cytosol]
- RPS6KB1 [Macrophage:cytosol] -> MTOR [Macrophage:cytosol]
- MTOR [Macrophage:cytosol] -> AKT signaling [Macrophage:cytosol]
- CSNK1A1 [Macrophage:cytosol] -> RIPK1 [Macrophage:cytosol]
- MAPK14;MAPK11; MAPK13;MAPK12 [Macrophage:cytosol] -> RPS6KA5 [Macrophage:nucleus]
- MAPK14;MAPK11; MAPK13;MAPK12 [Macrophage:cytosol] -> ATF2 [Macrophage:cytosol]
- RPS6KA5 [Macrophage:nucleus] -> CREBBP [Macrophage:nucleus]
- RPS6KA5 [Macrophage:nucleus] -> EP300 [Macrophage:nucleus]
- RPS6KA5 [Macrophage:nucleus] -> RELA;REL;NFKB1; RELB;NFKB2 [Macrophage:nucleus]
- CREBBP [Macrophage:nucleus] -> H3F3A;H3F3B; HIST3H3 [Macrophage:nucleus]
- CREBBP [Macrophage:nucleus] -> EP300 [Macrophage:nucleus]
- EP300 [Macrophage:nucleus] -> H3F3A;H3F3B; HIST3H3 [Macrophage:nucleus]
- EP300 [Macrophage:nucleus] -> RELA;REL;NFKB1; RELB;NFKB2 [Macrophage:nucleus]
- ATF2 [Macrophage:cytosol] -> Cell proliferation [Macrophage:cytosol]
- ATF2 [Macrophage:cytosol] -> Inflammatory response [Macrophage:cytosol]
- ATF2 [Macrophage:cytosol] -> Regulation of apoptosis [Macrophage:cytosol]
- PIM1 [Macrophage:cytosol] -> RELA;REL;NFKB1; RELB;NFKB2 [Macrophage:nucleus]
- PIN1 [Macrophage:cytosol] -> RELA;REL;NFKB1; RELB;NFKB2 [Macrophage:nucleus]
- TNFRSF1B [Macrophage:membrane] -> DAB2IP [Macrophage:cytosol]
- TNFRSF1B [Macrophage:membrane] -> BMX [Macrophage:cytosol]
- TNFRSF1B [Macrophage:membrane] -> TRAF2 [Macrophage:cytosol]
- TNFRSF1B [Macrophage:membrane] -> PIK3R2;PIK3R1; PIK3R3 [Macrophage:cytosol]
- DAB2IP [Macrophage:cytosol] -> MAP3K5 [Macrophage:cytosol]
- DAB2IP [Macrophage:cytosol] -> TRAF2 [Macrophage:cytosol]
- MAP3K5 [Macrophage:cytosol] -> MAP2K4 [Macrophage:cytosol]
- BMX [Macrophage:cytosol] -> KDR [Macrophage:membrane]
- BMX [Macrophage:cytosol] -> PIK3R2;PIK3R1; PIK3R3 [Macrophage:cytosol]
- KDR [Macrophage:membrane] -> BMX [Macrophage:cytosol]
- BMF [Macrophage:mitochondria] -> Apoptosis [Macrophage:cytosol]
- BCL2L1 [Macrophage:mitochondria] -> Apoptosis [Macrophage:cytosol]
- BCL2L11 [Macrophage:mitochondria] -> Apoptosis [Macrophage:cytosol]
- MAP2K7 [Macrophage:cytosol] -> MAPK10;MAPK8; MAPK9 [Macrophage:cytosol]
- MAP3K14 [Macrophage:nucleus] -> CHUK [Macrophage:nucleus]
- MAP3K14 [Macrophage:nucleus] -> RELA;REL;NFKB1; RELB;NFKB2 [Macrophage:nucleus]
- MAP3K14 [Macrophage:nucleus] -> CHUK;IKBKB [Macrophage:cytosol]
- CHUK [Macrophage:nucleus] -> CREBBP [Macrophage:nucleus]
- CHUK [Macrophage:nucleus] -> H3F3A;H3F3B; HIST3H3 [Macrophage:nucleus]
- CHUK [Macrophage:nucleus] -> RELA;REL;NFKB1; RELB;NFKB2 [Macrophage:nucleus]
- SPHK1 [Macrophage:cytosol] -> (2S,3R,4E)-Sphingosine 1-phosphate [Macrophage:cytosol]
- (2S,3R,4E)-Sphingosine 1-phosphate [Macrophage:cytosol] -> TRAF2 [Macrophage:cytosol]
- SMURF2 [Macrophage:cytosol] -> TNFRSF1B [Macrophage:membrane]
- TRAF1 [Macrophage:cytosol] -> CHUK;IKBKB [Macrophage:cytosol]
- PRKACA [Macrophage:cytosol] -> RELA;REL;NFKB1; RELB;NFKB2 [Macrophage:nucleus]
- NFKBIB [Macrophage:cytosol] -> RELA;REL;NFKB1; RELB;NFKB2 [Macrophage:nucleus]
- MAP2K2 [Macrophage:cytosol] -> MAPK1;MAPK3 [Macrophage:cytosol]
- IRS2 [Macrophage:cytosol] -> GRB2 [Macrophage:cytosol]
- IRS2 [Macrophage:cytosol] -> PIK3R2;PIK3R1; PIK3R3 [Macrophage:cytosol]
- JAK1 [Macrophage:cytosol] -> IRS1 [Macrophage:cytosol]
- JAK1 [Macrophage:cytosol] -> IRS2 [Macrophage:cytosol]
- JAK1 [Macrophage:cytosol] -> STAT6 [Macrophage:nucleus]
- JAK1 [Macrophage:cytosol] -> INPP5D [Macrophage:cytosol]
- STAT6 [Macrophage:nucleus] -> FCER2 [Macrophage:cytosol]
- STAT6 [Macrophage:nucleus] -> CCL11 [Macrophage:cytosol]
- STAT6 [Macrophage:nucleus] -> GATA3 [Macrophage:nucleus]
- STAT6 [Macrophage:nucleus] -> IGHE [Macrophage:cytosol]
- STAT6 [Macrophage:nucleus] -> IGHG1 [Macrophage:cytosol]
- STAT6 [Macrophage:nucleus] -> IGHG4 [Macrophage:cytosol]
- STAT6 [Macrophage:nucleus] -> IL2RG;IL4R [Macrophage:membrane]
- STAT6 [Macrophage:nucleus] -> SOCS1 [Macrophage:cytosol]
- IL2RG;IL4R [Macrophage:membrane] -> JAK1 [Macrophage:cytosol]
- IL2RG;IL4R [Macrophage:membrane] -> JAK3 [Macrophage:cytosol]
- IL2RG;IL4R [Macrophage:membrane] -> SHC1 [Macrophage:cytosol]
- IL2RG;IL4R [Macrophage:membrane] -> FES [Macrophage:cytosol]
- JAK3 [Macrophage:cytosol] -> IRS1 [Macrophage:cytosol]
- JAK3 [Macrophage:cytosol] -> IRS2 [Macrophage:cytosol]
- JAK3 [Macrophage:cytosol] -> JAK1 [Macrophage:cytosol]
- SHC1 [Macrophage:cytosol] -> GRB2 [Macrophage:cytosol]
- SHC1 [Macrophage:cytosol] -> INPP5D [Macrophage:cytosol]
- INPP5D [Macrophage:cytosol] -> Cell proliferation [Macrophage:cytosol]
- FES [Macrophage:cytosol] -> PIK3R2;PIK3R1; PIK3R3 [Macrophage:cytosol]
- SOCS1 [Macrophage:cytosol] -> JAK1 [Macrophage:cytosol]
- PTMs(phosphorylation and acetylation) in TNF-alpha-induced NF-kB signaling [Macrophage:extracellular] -> PIK3CA;PIK3CB; PIK3CD [Macrophage:cytosol]
- Autophosphorylation [Macrophage:extracellular] -> KDR [Macrophage:membrane]
- PTMs in BAFF-induced non-canonical NF-kB signaling [Macrophage:membrane] -> MAP3K14 [Macrophage:nucleus]
- BAG4 [Macrophage:cytosol] -> TNFRSF1A [Macrophage:membrane]
- ERAP1 [Macrophage:cytosol] -> TNFRSF1A [Macrophage:membrane]
- BRE [Macrophage:cytosol] -> TNFRSF1A [Macrophage:membrane]
- ZFP91 [Macrophage:cytosol] -> MAP3K14 [Macrophage:cytosol]
- SOCS5 [Macrophage:cytosol] -> IL2RG;IL4R [Macrophage:membrane]
- vCyclin (HHV8) [Macrophage:cytosol] -> CDK6 [Macrophage:cytosol]
- CDK6 [Macrophage:cytosol] -> RELA;REL;NFKB1; RELB;NFKB2 [Macrophage:nucleus]
- CSNK2A1 [Macrophage:cytosol] -> NFKBIA [Macrophage:cytosol]
- CSNK2A1 [Macrophage:cytosol] -> RELA;REL;NFKB1; RELB;NFKB2 [Macrophage:nucleus]
- CSNK2A1 [Macrophage:cytosol] -> CHUK;IKBKB [Macrophage:cytosol]
- PTMs(phosphorylation) in TNF-alpha-induced NF-kB signaling [Macrophage:cytosol] -> PRKACA [Macrophage:cytosol]
- PTMs(phosphorylation) in TNF-alpha-induced NF-kB signaling [Macrophage:cytosol] -> RELA;REL;NFKB1; RELB;NFKB2 [Macrophage:nucleus]
- PTMs(phosphorylation and acetylation) in TNF-alpha-induced NF-kB signaling [Macrophage:cytosol] -> 1,2-Diacyglycerol [Macrophage:cytosol]
- PTMs(phosphorylation and acetylation) in TNF-alpha-induced NF-kB signaling [Macrophage:cytosol] -> RELA;REL;NFKB1; RELB;NFKB2 [Macrophage:nucleus]
- BTRC;CUL1; FBXW11;FBXW7; RBX1;SKP1;SKP2 [Macrophage:cytosol] -> NFKBIA [Macrophage:cytosol]
- BTRC;CUL1; FBXW11;FBXW7; RBX1;SKP1;SKP2 [Macrophage:cytosol] -> UBB;UBC [Macrophage:cytosol]
- BTRC;CUL1; FBXW11;FBXW7; RBX1;SKP1;SKP2 [Macrophage:cytosol] -> RELA;REL;NFKB1; RELB;NFKB2 [Macrophage:nucleus]
- PRKCD [Macrophage:nucleus] -> RELA;REL;NFKB1; RELB;NFKB2 [Macrophage:nucleus]
- PtdIns(4,5)P2 [Macrophage:cytosol] -> PtdIns(3,4,5)P3 [Macrophage:cytosol]
- PtdIns(4,5)P2 [Macrophage:cytosol] -> 1,2-Diacyglycerol [Macrophage:cytosol]
- PtdIns(4,5)P2 [Macrophage:cytosol] -> IP3 [Macrophage:cytosol]
- Ca('2+) [Macrophage:endoplasmic reticulum] -> Ca('2+) [Macrophage:cytosol]
- UBE2V1 [Macrophage:cytosol] -> UBE2N [Macrophage:cytosol]
- UBE2N [Macrophage:cytosol] -> TRAF2 [Macrophage:cytosol]
- UBE2N [Macrophage:cytosol] -> UBB;UBC [Macrophage:cytosol]
- Ceramides [Macrophage:cytosol] -> Sphingolipid metabolism [Macrophage:cytosol]
- Sphingolipid metabolism [Macrophage:cytosol] -> Sphingosine [Macrophage:cytosol]
- Sphingosine [Macrophage:cytosol] -> (2S,3R,4E)-Sphingosine 1-phosphate [Macrophage:cytosol]
- AZI2 [Macrophage:cytosol] -> TBK1 [Macrophage:cytosol]
- ADAM17 [Macrophage:extracellular] -> TNF [Macrophage:extracellular]
- ADCY1;ADCY2;ADCY3; ADCY4;ADCY5;ADCY6; ADCY7;ADCY8;ADCY9 [Macrophage:cytosol] -> Cyclic AMP [Macrophage:cytosol]
- ADCY1;ADCY2;ADCY3; ADCY4;ADCY5;ADCY6; ADCY7;ADCY8;ADCY9 [Macrophage:cytosol] -> Pyrophosphate [Macrophage:cytosol]
- Cyclic AMP [Macrophage:cytosol] -> PRKAR1A;PRKAR1B; PRKAR2A;PRKAR2B [Macrophage:cytosol]
- PRKAR1A;PRKAR1B; PRKAR2A;PRKAR2B [Macrophage:cytosol] -> PRKACA [Macrophage:cytosol]
- UBE2D1 [Macrophage:cytosol] -> UBB;UBC [Macrophage:cytosol]
- UBE2D3 [Macrophage:cytosol] -> UBB;UBC [Macrophage:cytosol]
- PTMs(ubiquitinaition and phosphorilation) in TNF-alpha-induced NF-kB signaling [Macrophage:cytosol] -> RIPK1 [Macrophage:cytosol]
- CFLAR [Macrophage:cytosol] -> FADD [Macrophage:cytosol]
- CASP8AP2 [Macrophage:cytosol] -> CASP8 [Macrophage:cytosol]
- CASP8AP2 [Macrophage:cytosol] -> FADD [Macrophage:cytosol]

Genes: IL4, IL2RG, IL4R, TNF, ADAM17, TNFRSF1A, KDR, TNFRSF1B, AKT1, AKT2, AKT3, BAD, GSK3B, MAPK1, MAPK3, RPS6KA1, GRB2, SOS1, SOS2, HRAS, RAF1, IRS1, IRS2, JAK1, JAK3, SHC1, PIK3R2, PIK3R1, PIK3R3, MAP2K1, MAP2K2, NFKBIA, NFKBIB, PDPK1, PIK3CA, PIK3CB, PIK3CD, SOCS1, CHUK, IKBKB, FES, INPP5D, FCER2, CCL11, IGHE, IGHG1, RPS6KB1, SOCS5, IGHG4, MTOR, ERAP1, APAF1, CASP9, BABAM2, CYCS, HTRA2, DIABLO, CASP10, CASP8, BID, CASP2, CASP7, CASP6, FADD, CASP8AP2, MAP4K2, MAP3K1, BIRC2, IKBKG, MAPK10, MAPK8, MAPK9, MAP2K4, MAP2K7, XIAP, BIRC3, CRADD, RIPK1, BAG4, TRADD, TRAF2, CFLAR, PRKACA, PRKCA, DGKA, PRKCI, PLCG2, SQSTM1, SRC, MAPK14, MAPK11, MAPK13, MAPK12, PRKCD, PRKCE, AZI2, TBK1, ADCY1, ADCY2, ADCY3, ADCY4, ADCY5, ADCY6, ADCY7, ADCY8, ADCY9, CDK6, CSNK2A1, PRKAR1A, PRKAR1B, PRKAR2A, PRKAR2B, MAP3K14, PIM1, PIN1, TAB2, TAB1, MAP3K7, CSNK1A1, BTRC, CUL1, FBXW11, FBXW7, RBX1, SKP1, SKP2, UBB, UBC, UBE2N, MAP3K3, SHARPIN, RNF31, RBCK1, SPHK1, RELA, NFKB1, UBE2D1, UBE2D3, UBE2V1, DAB2IP, MAP3K5, ATF2, BMX, NFKB2, SMURF2, TRAF1, TRAF3, ZFP91, ITPR1, ITPR2, ITPR3, BCL2, BAX, BMF, BCL2L1, BCL2L11, STAT6, REL, RELB, ELK1, NFKBIE, GATA3, CASP3, JUN, CREBBP, H3-3A, H3-3B, H3-4, EP300, PRKCZ, RPS6KA5